MNXR106662: L-tyrosine 2,3-aminomutase

Reaction: (3S)-3-Azaniumyl-3-(4-hydroxyphenyl)propanoate = L-tyrosine
Mass and charge balanced.
Compounds:
- (3S)-3-Azaniumyl-3-(4-hydroxyphenyl)propanoate (MNXM4326; chebi:181384), C9H11NO3, charge 0, SMILES [NH3+][C@@H](CC(=O)[O-])C1=CC=C(O)C=C1
- L-tyrosine (MNXM76; chebi:58315), C9H11NO3, charge 0, SMILES [NH3+][C@@H](CC1=CC=C(O)C=C1)C(=O)[O-]
EC numbers: 5.4.3.6 (tyrosine 2,3-aminomutase)

The same reaction in each source database:
- KEGG R00739 (L-tyrosine 2,3-aminomutase): L-Tyrosine <=> 3-Amino-3-(4-hydroxyphenyl)propanoate
- KEGG R11366 (L-tyrosine 2,3-aminomutase): L-Tyrosine <=> (S)-beta-Tyrosine
- MetaCyc TYROSINE-23-AMINOMUTASE-RXN: L-tyrosine = beta-tyrosine
- Rhea 15781: L-tyrosine = 3-amino-3-(4-hydroxyphenyl)propanoate
- SABIO-RK 1101: L-Tyrosine = beta-Tyrosine
- ModelSEED rxn00531 (L-Tyrosine 2,3-aminomutase; L-tyrosine 2,3-aminomutase; R00739; tyrosine 2,3-aminomutase; tyrosine alpha,beta-mutase): L-Tyrosine = beta-Tyrosine
